Hyperpolarized 13C Magnetic Resonance Imaging of Fumarate Metabolism by Parahydrogen‐induced Polarization: A Proof‐of‐Concept in vivo Study
Hyperpolarized 13C Magnetic Resonance Imaging of Fumarate Metabolism by Parahydrogen‐induced Polarization: A Proof‐of‐Concept in vivo Study. Neil J. Stewart, et al. Chemphyschem. 2021 May 17;22(10):915-923. PMC8251594, S1

Four‐step synthesis pathway for the [1‐13C]fumarate precursor, [1‐13C] acetylenedicarboxylic acid, using [1‐13C]sodium acetate as a starting material. Full details are provided in the Experimental Section and the Supporting Information.
